MNXR123213: Phosphogluconate phosphatase

Reaction: D-gluconate (MNXM341) + phosphate (MNXM9) = 6-phospho-D-gluconate (MNXM734080) + H2O (WATER)
Mass and charge balanced.
Compounds:
- D-gluconate (MNXM341; chebi:18391), C6H11O7, charge -1, SMILES O=C([O-])[C@H](O)[C@@H](O)[C@H](O)[C@H](O)CO
- phosphate (MNXM9; chebi:43474), HO4P, charge -2, SMILES [H]OP(=O)([O-])[O-]
- 6-phospho-D-gluconate (MNXM734080; chebi:58759), C6H10O10P, charge -3, SMILES O=C([O-])[C@H](O)[C@@H](O)[C@H](O)[C@H](O)COP(=O)([O-])[O-]
- H2O (WATER; mnx:WATER), H2O, charge 0, SMILES [H]O[H]
EC numbers: 3.1.3; 3.1.3.-; 3.1.3.104 (5-amino-6-(5-phospho-D-ribitylamino)uracil phosphatase); 3.1.3.2 (acid phosphatase); 3.1.3.29 (N-acylneuraminate-9-phosphatase)

The same reaction in each source database:
- BiGG GNP (Phosphogluconate phosphatase): D-Gluconate + Phosphate = 6-Phospho-D-gluconate + H2O H2O
- MetaCyc RXN0-5185: D-gluconate 6-phosphate + H2O => D-gluconate + phosphate
- SABIO-RK 9556: H2O + 6-Phosphogluconate = Phosphate + Gluconate
- ModelSEED rxn26129 (RXN0-5185.c): H2O + 6-Phospho-D-gluconate = Phosphate + GLCN
